Regulon: CcpN regulon
Species: Bacillus clausii KSM-K16
Database: RegPrecise 3
Biological process: Gluconeogenesis
Regulator family: CcpN
Regulator locus tag: ABC1686
Regulog: CcpN - Bacillales
Regulator type: Transcription factor
Regulation mode: repressor
Size: 2 genes in 2 operons
Method: comparative genomics reconstruction; positions are relative to the first gene's start codon

Regulated operons:
Operon gapB
  Site: TATTTATGTTATACTATTTCA at -71 (score 4.7)
  gapB (ABC2705): NADPH-dependent glyceraldehyde-3-phosphate dehydrogenase (EC 1.2.1.13)
Operon pckA
  Site: AAAATGTGTTATACTAAAGCC at -51 (score 4.6)
  pckA (ABC2879): Phosphoenolpyruvate carboxykinase [ATP] (EC 4.1.1.49)
